Organism: Homo sapiens

Regulation collected from pathway and interaction resources:
1. MYC (Myc proto-oncogene protein) regulates transcription of [this gene product] [HTRIdb; PMID 18414489]

Intercellular roles and location: intracellular

Target: RAB20
Identifier: Q9NX57
Protein name: Ras-related protein Rab-20